Organism: Escherichia coli str. K-12 substr. MG1655
Source: Abasy Atlas

Activated targets (12):
- aspA (b4139), AspA: weak evidence
- dpiB (b0619), DpiB sensory histidine kinase: strong evidence
- frdA (b4154), fumarate reductase flavoprotein: strong evidence
- frdB (b4153), fumarate reductase iron-sulfur protein: strong evidence
- frdC (b4152), fumarate reductase membrane protein: strong evidence
- frdD (b4151), fumarate reductase membrane protein: strong evidence
- dcuA (b4138), dicarboxylate transporter DcuA: weak evidence
- dcuB (b4123), dicarboxylate transporter DcuB: strong evidence
- pck (b3403), phosphoenolpyruvate carboxykinase (ATP): weak evidence
- dpiA (b0620), DpiA: strong evidence
- dctA (b3528), C4 dicarboxylate / orotate:H+ symporter: strong evidence
- fumB (b4122), fumarase B monomer: strong evidence

Regulon: dcuR regulon
Regulator gene: b4124, DNA-binding transcriptional activator DcuR
